COCHEA-CoA hydrolase alpha subunit
KEGG ortholog K28228
Symbol: scdL1, ipdA
EC: 4.1.-.-

Reactions catalysed
  (3R)-2-(2-carboxyethyl)-3-methyl-6-oxocyclohex-1-ene-1-carboxyl-CoA + H2O <=> 9-Carboxy-6-methyl-3,7-dioxononanoyl-CoA (R13482)

Pathways
  Steroid degradation (map00984)
  Microbial metabolism in diverse environments (map01120)

Genes in model organisms
  Mycobacterium tuberculosis H37Rv: Rv3551

Cross-references
  COG: COG1788

References
  Horinouchi M et al. Gene encoding the hydrolase for the product of the meta-cleavage reaction in testosterone degradation by Comamonas testosteroni. Appl Environ Microbiol 69:2139-52 (2003) PMID:12676694
  Horinouchi M et al. Steroid Degradation in Comamonas testosteroni TA441: Identification of Metabolites and the Genes Involved in the Reactions Necessary before D-Ring  Cleavage. Appl Environ Microbiol 84:e01324-18 (2018) doi:10.1128/e01324-18
  Crowe AM et al. IpdAB, a virulence factor in Mycobacterium tuberculosis, is a cholesterol  ring-cleaving hydrolase. Proc Natl Acad Sci U S A 115:E3378-E3387 (2018) doi:10.1073/pnas.1717015115
